A mathematical model
Converted automatically from a diagram. The converter did not recognize some arrows, so a reaction below may stand for an inhibition or another kind of link.

Compartments: Conversion (size 1); comp_1 (size 1); 
Mitochondrial matrix       (size 1); default (size 1)

Species
- Glycosylation [Conversion]: symbol species_0; initial 0
- HMGCL [
Mitochondrial matrix      ]: symbol species_1; initial 0; UniProt H0Y2L7
- 3-Hydroxy-3-methylglutaryl-CoA 
lyase deficiency [
Mitochondrial matrix      ]: symbol species_2; initial 0; OMIM:246450
- Acetyl-CoA [
Mitochondrial matrix      ]: symbol species_3; initial 0; CHEBI:57288
- Fatty acid metabolism [
Mitochondrial matrix      ]: symbol species_4; initial 0. [PMID:14769483]
- Leucine [default]: symbol species_5; initial 0; CHEBI:15603
- acetone [default]: symbol species_6; initial 0; CHEBI:15347
- NAD+ [
Mitochondrial matrix      ]: symbol species_7; initial 0; CHEBI:15846
- Glycolysis [
Mitochondrial matrix      ]: symbol species_8; initial 0. [PMID:14769483]
- Mevalonate biosynthesis [
Mitochondrial matrix      ]: symbol species_9; initial 0
- Methylacetoacetyl- CoA 
thiolase deficiency [
Mitochondrial matrix      ]: symbol species_10; initial 0; OMIM:203750
- Tricarboxylic
acid cycle [
Mitochondrial matrix      ]: symbol species_11; initial 0
- Coenzym A [
Mitochondrial matrix      ]: symbol species_12; initial 0; CHEBI:15346
- Mitochondrial long chain 
fatty acid beta-oxidation [
Mitochondrial matrix      ]: symbol species_13; initial 0. [PMID:14769483]
- acetoacetate [
Mitochondrial matrix      ]: symbol species_14; initial 0; CHEBI:13705. [PMID:14769483]
- 3-Hydroxy-3- methylglutaryl-CoA 
synthase deficiency [
Mitochondrial matrix      ]: symbol species_15; initial 0; OMIM:605911
- CoASH [
Mitochondrial matrix      ]: symbol species_16; initial 0; CHEBI:15346
- 3-hydroxy-3-methylglutaryl-coenzyme A [
Mitochondrial matrix      ]: symbol species_17; initial 0; CHEBI:11814. [PMID:14769483]
- Sterol biosynthesis  [
Mitochondrial matrix      ]: symbol species_18; initial 0. [PMID:14769483]
- H+ [
Mitochondrial matrix      ]: symbol species_19; initial 0; CHEBI:15378
- HMGCS2 [
Mitochondrial matrix      ]: symbol species_20; initial 0; UniProt P54868 HMGCS2. [PMID:14769483]
- Pyruvate metabolism [
Mitochondrial matrix      ]: symbol species_21; initial 0. [PMID:14769483]
- ACAT1 [
Mitochondrial matrix      ]: symbol species_22; initial 0; UniProt P24752 ACAT1. In the book by Blau et al. referred to as MAT ; [PMID:14769483]
- OXCT1 [
Mitochondrial matrix      ]: symbol species_23; initial 0; UniProt P55809 OXCT1. [PMID:14769483]
- Carbon Dioxide [
Mitochondrial matrix      ]: symbol species_24; initial 0; CHEBI:16526
- Acetoacetyl-CoA [
Mitochondrial matrix      ]: symbol species_25; initial 0; CHEBI:15345. [PMID:14769483]
- BDH1 [
Mitochondrial matrix      ]: symbol species_26; initial 0; UniProt Q02338 BDH1. In the book by Blau et al. they use the abbriviation 3HBD; [PMID:14769483]
- NADH [
Mitochondrial matrix      ]: symbol species_27; initial 0; CHEBI:16908
- fatty acids [default]: symbol species_28; initial 0; CHEBI:35366
- SCOT deficiency [
Mitochondrial matrix      ]: symbol species_29; initial 0; OMIM:245050
- Leucine, isoleucine and 
valine metabolism [
Mitochondrial matrix      ]: symbol species_30; initial 0
- 3-hydroxybutyric acid [
Mitochondrial matrix      ]: symbol species_31; initial 0; CHEBI:20067. aka 3HB [PMID:14769483]

Reactions
1. idc66dcec9 (biochemical reaction): Acetoacetyl-CoA [
Mitochondrial matrix      ] => acetoacetate [
Mitochondrial matrix      ] + SCOT deficiency [
Mitochondrial matrix      ]
   catalyst: OXCT1 [
Mitochondrial matrix      ]
   rhea 25482
   [PMID:14769483]
2. ecc35 (catalysis): Glycolysis [
Mitochondrial matrix      ] => Acetyl-CoA [
Mitochondrial matrix      ]
3. ade01 (biochemical reaction): Leucine, isoleucine and 
valine metabolism [
Mitochondrial matrix      ] => 3-hydroxy-3-methylglutaryl-coenzyme A [
Mitochondrial matrix      ]
4. ebbed (biochemical reaction): Acetyl-CoA [
Mitochondrial matrix      ] => Tricarboxylic
acid cycle [
Mitochondrial matrix      ]
5. d6234 (biochemical reaction): fatty acids [default] => Mitochondrial long chain 
fatty acid beta-oxidation [
Mitochondrial matrix      ]
6. d5298 (biochemical reaction): Mitochondrial long chain 
fatty acid beta-oxidation [
Mitochondrial matrix      ] => Acetyl-CoA [
Mitochondrial matrix      ]
7. id7bdfdc49 (catalysis): Acetoacetyl-CoA [
Mitochondrial matrix      ] => Fatty acid metabolism [
Mitochondrial matrix      ]
8. aac29 (biochemical reaction): Acetoacetyl-CoA [
Mitochondrial matrix      ] + Acetyl-CoA [
Mitochondrial matrix      ] => 3-hydroxy-3-methylglutaryl-coenzyme A [
Mitochondrial matrix      ] + 3-Hydroxy-3- methylglutaryl-CoA 
synthase deficiency [
Mitochondrial matrix      ] + H+ [
Mitochondrial matrix      ] + Coenzym A [
Mitochondrial matrix      ]
   catalyst: HMGCS2 [
Mitochondrial matrix      ]
   rhea 10189
   [PMID:14769483]
9. b00e0 (biochemical reaction): Leucine [default] => Leucine, isoleucine and 
valine metabolism [
Mitochondrial matrix      ]
10. id57092093 (catalysis): Acetoacetyl-CoA [
Mitochondrial matrix      ] => Mevalonate biosynthesis [
Mitochondrial matrix      ]
11. c604e (biochemical reaction): Acetyl-CoA [
Mitochondrial matrix      ] => Tricarboxylic
acid cycle [
Mitochondrial matrix      ]
12. idc9a5e3ce (catalysis): Acetoacetyl-CoA [
Mitochondrial matrix      ] => Pyruvate metabolism [
Mitochondrial matrix      ]
13. idca2c342a (catalysis): Mevalonate biosynthesis [
Mitochondrial matrix      ] => Glycosylation [Conversion]
14. d585f (biochemical reaction): acetoacetate [
Mitochondrial matrix      ] + H+ [
Mitochondrial matrix      ] => acetone [default] + Carbon Dioxide [
Mitochondrial matrix      ]
   rhea 19730
15. c5510 (biochemical reaction): Acetyl-CoA [
Mitochondrial matrix      ] <=> Acetoacetyl-CoA [
Mitochondrial matrix      ] + CoASH [
Mitochondrial matrix      ] + Methylacetoacetyl- CoA 
thiolase deficiency [
Mitochondrial matrix      ]
   catalyst: ACAT1 [
Mitochondrial matrix      ]
   rhea 21039
16. id97328c03 (catalysis): 3-hydroxy-3-methylglutaryl-coenzyme A [
Mitochondrial matrix      ] => Sterol biosynthesis  [
Mitochondrial matrix      ]
17. d0679 (biochemical reaction): acetoacetate [
Mitochondrial matrix      ] <=> 3-hydroxybutyric acid [
Mitochondrial matrix      ] + NAD+ [
Mitochondrial matrix      ] + NADH [
Mitochondrial matrix      ]
   catalyst: BDH1 [
Mitochondrial matrix      ]
   rhea 20524
18. ca74f (biochemical reaction): 3-hydroxy-3-methylglutaryl-coenzyme A [
Mitochondrial matrix      ] => Acetyl-CoA [
Mitochondrial matrix      ] + acetoacetate [
Mitochondrial matrix      ] + 3-Hydroxy-3-methylglutaryl-CoA 
lyase deficiency [
Mitochondrial matrix      ]
   catalyst: HMGCL [
Mitochondrial matrix      ]
   rhea 24405

This is WP5175 (SBML model, repository BiGCAT-UM/imd-pathway-curation).



Ketone bodies, acetoacetate and (beta)3-hydroxybutyric acid, are produced in times of hunger/starvation. The compounds are water-soluble (and also include the spontaneous breakdown product of acetoacetate, acetone). All ketone bodies are by-products when fatty acids are broken down for energy in the liver and kidneys, and used as energy source for the heart and brain.
Ketogenesis can be impeded by inborn errors of metabolism such as Methylacetoacetyl-CoA thiolase deficiency, 3-hydroxy-3-methylglutaryl-CoA synthase deficiency and 3-hydroxy-3-methylglutaryl-CoA lyase deficiency. In this pathway ketogenesis is visualised and linked to the different diseases. Ketogenesis can derive from leucine metabolism and fatty acid beta-oxidation and happens in the mitochondria. The enzymes ACAT1, HMGCS2, HMGCL and BDH1 play an important role during this proces. This pathway is based on chapter 23 of the book of Blau et al. (ISBN 3642403360 (978-3642403361)), Figures 23.1 and 23.2.
For the ketolysis pathway see: [https://www.wikipathways.org/index.php/Pathway:WP5195 WP5195]
[CONVERSION:a9c1d] Curved connections are not supported. [CONVERSION:c2e90] Curved connections are not supported. [CONVERSION:db785] Curved connections are not supported. [ARROW:c43e3] Invalid interaction type "ARROW" as an output from reaction. [ARROW:b3d8b] Invalid interaction type "ARROW" as an output from reaction. [ARROW:ccf01] Invalid interaction type "ARROW" as an output from reaction. [ARROW:bc3e2] Invalid interaction type "ARROW" as an output from reaction. [BioPax:e6c] No pubmed identifier defined for publication: title: Inborn metabolic diseases [BioPax:dd3] No pubmed identifier defined for publication: title: Physician's Guide to the Diagnosis, Treatment, and Follow-Up of Inherited Metabolic Diseases [Label:c9f63] Label cannot be part of reaction. Tranforming to Unknown [Label:b3000] Label cannot be part of reaction. Tranforming to Unknown [Label:d0958] Label cannot be part of reaction. Tranforming to Unknown [Label:a2df9] Label cannot be part of reaction. Tranforming to Unknown [Label:f88a8] Label cannot be part of reaction. Tranforming to Unknown [Label:f73a9] Label cannot be part of reaction. Tranforming to Unknown [BiopaxReference:e6c] Publication is invalid. [BiopaxReference:ac0] Biopax publication doesn't exist. [BiopaxReference:e6c] Publication is invalid. [UnknownPositiveInfluenceReaction:id97328c03] Reacion was marked as reversible but it cannot be reversible [BiopaxReference:dd3] Publication is invalid.